EC 3.1.3.16: protein-serine/threonine phosphatase (BRENDA) (part 3 of 30)
Reaction: [a protein]-serine/threonine phosphate + H2O = [a protein]-serine/threonine + phosphate

Protein (continued):
- isozymes PP1alpha, PP1beta, and PP1gamma1; Homo sapiens [Huang 2008]
- male BALB/c mice; Mus musculus [Luo 2008]
- male sprague-dawley rats; Rattus norvegicus [Zhang 2005a]
- marine dinoflagellate; Lingulodinium polyedra [Gallego 2005]
- mollusc, phosphatase type 2C; Busycotypus canaliculatus [Brooks 1996]
- pea; Pisum sativum [Miernyk 1987]
- serovar Typhi, strains CT18 and Ty2; Salmonella enterica [Lai 2005]
- several isozymes, classification, overview; Homo sapiens, Mus musculus [Gallego 2005]
- several strains; Saccharomyces cerevisiae [Koren 2004]
- soybean; Glycine max [Lin 1980]
- strain PCC 6803, genes sll1033 and sll1387 encoding SynPPM3 and SynPPP1; Synechocystis sp. [Li 2005]
- strains BY4741 and W303; Saccharomyces cerevisiae [Li 2008]
- subunits A and B are encoded by genes tax-6 and cnb-1; Caenorhabditis elegans [Lee 2009]
- wheat; Triticum aestivum [Sun 1989, Polya 1988]
- winged bean; Psophocarpus tetragonolobus [Ganguly 1999]
- A0A072ZI21, pppA (Q9I757); Pseudomonas aeruginosa [Janczarek 2018]
- A0A0F7RDQ4; Bacillus anthracis [Janczarek 2018]
- A0A0H3DJW0; Mycoplasma pneumoniae, Mycoplasma pneumoniae ATCC 15531, Mycoplasma pneumoniae DSM 22911, Mycoplasma pneumoniae FH, Mycoplasma pneumoniae NBRC 14401, Mycoplasma pneumoniae NCTC 10119 [Janczarek 2018]
- A0A291FAL7, Q5DAL5, ppp1cc (Q5FX73) (A0A291FAL7: gene Sj-pp1c-1 or PP1; Q5DAL5: gene Sj-pp1c-3; ppp1cc (Q5FX73): gene Sj-pp1c-2 or ppp1cc); Schistosoma japonicum [Zhao 2018]
- ABI1 (P49597), SAG113 (Q9FIF5) (SAG113 (Q9FIF5): different mutants: mutations in genes involved in the ethylene signal transduction pathway and a mutation at the start of exon 2); Arabidopsis thaliana [Cheng 2009]
- CPP1 (A8DQZ8); Fusarium verticillioides, Fusarium verticillioides 7600 [Choi 2008]
- D5HRC1; Candida albicans [Chen 2016b]
- DEHA2D13134g (Q6BRX5); Debaryomyces hansenii, Debaryomyces hansenii ATCC 36239, Debaryomyces hansenii CBS 767, Debaryomyces hansenii DBH93, Debaryomyces hansenii IGC 2968, Debaryomyces hansenii JCM 1990, Debaryomyces hansenii NBRC 0083 [Chawla 2017]
- DUSP3 (P51452); Homo sapiens [Hengge 2015]
- icfG (P37979); Synechocystis sp. PCC 6803, Synechocystis sp. PCC 6803 Kasuza [Janczarek 2018]
- LMJF_18_0150 (Q4QE27); Leishmania major [Norris-Mullins 2014]
- M6_Spy1382 (Q5XAP6); Streptococcus pyogenes serotype M6, Streptococcus pyogenes serotype M6 ATCC BAA-946 [Janczarek 2018]
- MG207 (P47449); Mycoplasma genitalium, Mycoplasma genitalium ATCC 33530, Mycoplasma genitalium G-37, Mycoplasma genitalium NCTC 10195 [Janczarek 2018]
- MXAN_5349 (Q1D1H4); Myxococcus xanthus, Myxococcus xanthus DK 1622 [Janczarek 2018]
- O08367; Pyrodictium abyssi, Pyrodictium abyssi TAG11 [Mai 1998]
- O15920; Plasmodium falciparum [Dobson 1999]
- PF3D7_1414400 (Q8ILV1); Plasmodium falciparum [Hollin 2016]
- PGAM5 (Q96HS1); Homo sapiens [Wilkins 2014]
- pho2a (Q9XZE5); Dictyostelium discoideum [Murphy 1999]
- phpP (Q8KY51); Streptococcus pneumoniae serotype 4, Streptococcus pneumoniae serotype 4 ATCC BAA-334, Streptococcus pneumoniae serotype 4 Rx1, Streptococcus pneumoniae serotype 4 TIGR4 [Ulrych 2016]
- PP2A2 (A2XN40), PP2A4 (A3C4N5), Q9LKF8 (PP2A2 (A2XN40): isozyme PP2A2; ssp. indica, var. IR36, 5 isozymes of PP2A, PP2A1-4, each containing a different subunit; PP2A4 (A3C4N5): isozyme PP2A4; ssp. indica, var. IR36, 5 isozymes of PP2A, PP2A1-4, each containing a different subunit; Q9LKF8: isozyme PP2A-5; ssp. indica, var. IR36, 5 isozymes of PP2A, PP2A1-5, each containing a different subunit); Oryza sativa [Yu 2005]
- PP5 (Q84K11) (tomato); Solanum lycopersicum [de la Fuente van Bentem 2003]
- PP7 (Q9FN02); Arabidopsis thaliana [Andreeva 2001a, Andreeva 2001b]
- pphA (P55798); Escherichia coli [Janczarek 2018]
- pphC (P76395); Escherichia coli, Escherichia coli MG1655 [Rajagopalan 2018]
- PPM1A (P35813); Homo sapiens [Rogers 2006]
- PPM1K (Q8N3J5) (mitochondrial precursor); Homo sapiens [Dai 2006]
- PPM1L (Q5SGD2) (PPM1L (Q5SGD2): isozyme PP2Cepsilon); Homo sapiens [Jin 2004]
- PPP1CA (P62136); Homo sapiens [Kelker 2009, Peti 2013]
- PPP1CA (P62136), PPP2CA (P67775), PPP3CA (Q08209) (PPP1CA (P62136): catalytic subunit alpha; PPP2CA (P67775): catalytic subunit alpha; PPP3CA (Q08209): catalytic subunit alpha); Homo sapiens [Heijman 2017, Hoffman 2017]
- PPP1CA (P62136), PPP3CA (Q08209) (PPP1CA (P62136): catalytic subunit alpha; PPP3CA (Q08209): catalytic subunit alpha); Homo sapiens [Peti 2015]
- PPP1CB (P61292) (beta catalytic subunit); Sus scrofa [Rivera 2007]
- PPP1CB (P62207) (isozyme delta; PP1 isozyme delta); Gallus gallus [Terrak 2004]
- PPP1CC (P36873); Homo sapiens [Swingle 2004]
- PPP1CC (P36873) (catalytic subunit); Homo sapiens [Zhang 2013]
- PPP1CC (P36873), PPP1CA (P62136), PPP1CB (P62140) (PPP1CC (P36873): isoform PPP1CC; PPP1CA (P62136): isoform PPP1CA; PPP1CB (P62140): isoform PPP1CB); Homo sapiens [Gregorio 2014]
- PPP2CA (P67775); Homo sapiens [Rubiolo 2012]
- PPP2R5D (Q28653) (regulatory subunit delta, isozyme PP2Adelta; isozyme PP2Adelta); Oryctolagus cuniculus [Hall 2006]
- PPP3CA (P48452) (catalytic subunit); Bos taurus [Zhang 2013]
- PPP3CA (P48452) (tissue-specific isozymes in eye and brain); Bos taurus [Zuo 2010]
- Ppp3ca (P63329) (male sprague-dawley rats); Rattus norvegicus [Deng 2009b]
- PPP3R2 (Q96LZ3) (protein phosphatase 3 regulatory subunit B beta isoform; gene PPP3RL, two isozymes PPP3R1 and PPP3R2); Homo sapiens [Liu 2005]
- PPP5C (P53041); Homo sapiens [Golden 2008b, Zhi 2015]
- Ppp5c (P53042); Rattus norvegicus [de la Fuente van Bentem 2003, Gentile 2006]
- pppA (Q9I757); Pseudomonas aeruginosa 1C, Pseudomonas aeruginosa ATCC 15692, Pseudomonas aeruginosa CIP 104116, Pseudomonas aeruginosa DSM 22644, Pseudomonas aeruginosa JCM 14847, Pseudomonas aeruginosa LMG 12228, Pseudomonas aeruginosa PRS 101 [Janczarek 2018]
- pppB (O15757); Dictyostelium discoideum [Andrioli 2003]
- prpC (O34779), spoIIE (P37475); Bacillus subtilis, Bacillus subtilis 168 [Janczarek 2018]
- prpC (Q4A6S8); Mycoplasmopsis synoviae, Mycoplasmopsis synoviae 53 [Janczarek 2018, Menegatti 2015]
- prpC (Q9RL81); Staphylococcus aureus [Janczarek 2018]
- pstP (P9WHW5); Mycobacterium tuberculosis, Mycobacterium tuberculosis H37Rv, Mycobacterium tuberculosis ATCC 25618 [Janczarek 2018, Sharma 2016, Shamma 2022]
- PTC8 (Q5AME8); Candida albicans [Fan 2009]
- PTEN (P60484) (cf. EC 3.1.3.16, EC 3.1.3.48, EC 3.1.3.67); Homo sapiens [Chen 2016a]
- PTPN12 (Q05209); Homo sapiens [Li 2018]
- Q48VV6 (M1SF370 genome); Streptococcus pyogenes serotype M28, Streptococcus pyogenes serotype M28 MGAS6180 [Kant 2015]
- Q55059; Saccharolobus solfataricus [Leng 1995]
- Q8YW58 (i.e. Anabaena sp. PCC 7120); Nostoc sp. PCC 7120 = FACHB-418, Nostoc sp. PCC 7120 = FACHB-418 SAG 25.82, Nostoc sp. PCC 7120 = FACHB-418 UTEX 2576 [Janczarek 2018]
- Q9U493; Plasmodium falciparum [Dobson 2001]
- RL3788 (Q1MCQ2); Rhizobium leguminosarum bv. viciae [Janczarek 2018]
- Saci_0545 (Q4JB88) (the wild type strain DSM 639 missing 322 bp called MW001); Sulfolobus acidocaldarius MW001 [Reimann 2013]
- Saci_0884 (Q4JAD1) (the wild type strain DSM 639 missing 322 bp called MW001); Sulfolobus acidocaldarius ATCC 33909 [Reimann 2013]
- Saci_0884 (Q4JAD1), Saci_0545 (Q4JB88) (Saci_0884 (Q4JAD1): the wild type strain DSM 639 missing 322 bp called MW001; Saci_0545 (Q4JB88): the wild type strain DSM 639 missing 322 bp called MW001); Sulfolobus acidocaldarius [Reimann 2013]
- SBF1 (O95248), EPM2A (O95278), DUSP1 (P28562), PTEN (P60484), DUSP2 (Q05923), DUSP6 (Q16828), PTP4A1 (Q93096), DUSP26 (Q9BV47), DUSP10 (Q9Y6W6); Homo sapiens [Pulido 2008]
- SPy_0039 (Q9A1Y0) (MGAS5005 genome); Streptococcus pyogenes serotype M1 [Kant 2015]
- stp (Q8Y678); Listeria monocytogenes serotype 1/2a, Listeria monocytogenes serotype 1/2a ATCC BAA-679, Listeria monocytogenes serotype 1/2a EGD-e [Janczarek 2018]
- stp-1 (U5PYV4); Toxocara canis [Ma 2014]
- stp1 (Q8VQA1) (a group B Streptococcus); Streptococcus agalactiae [Janczarek 2018]
- Tb06.3D8.430;Tb927.6.640 (Q583T9); Trypanosoma brucei brucei, Trypanosoma brucei brucei 927/4 GUTat10.1 [Kramer 2017]
- Tk-ptp (Q8X270) (i.e. Pyrococcus kodakaraensis); Thermococcus kodakarensis, Thermococcus kodakarensis ATCC BAA-918, Thermococcus kodakarensis JCM 12380 [Yun 2018]

Reaction and mechanism:
- [a protein]-serine/threonine phosphate + H2O = [a protein]-serine/threonine + phosphate (Glu76 is involved in catalysis, active site structure); Homo sapiens [Yang 2005]
- [a protein]-serine/threonine phosphate + H2O = [a protein]-serine/threonine + phosphate (catalytic mechanism, PstPpp catalytic domain structure and active site structure, structure-function relationship); Mycobacterium tuberculosis [Pullen 2004]
- [a protein]-serine/threonine phosphate + H2O = [a protein]-serine/threonine + phosphate (mechanism of PP1); Mus musculus [Gallego 2005]
- [a protein]-serine/threonine phosphate + H2O = [a protein]-serine/threonine + phosphate (mechanism of calcineurin catalysed reaction); Bos taurus [Martin 1987]
- [a protein]-serine/threonine phosphate + H2O = [a protein]-serine/threonine + phosphate (mechanism of isozyme PP1, the enzyme also performs the reaction of EC 3.1.3.53, myosin-light-chain-phosphatase); Homo sapiens [Gallego 2005]
- [a protein]-serine/threonine phosphate + H2O = [a protein]-serine/threonine + phosphate (regulation and function of the calcium/calmodulin-dependent protein kinase IV/protein serine/threonine phosphatase 2A signaling complex); Homo sapiens [Anderson 2004]
- [a protein]-serine/threonine phosphate + H2O = [a protein]-serine/threonine + phosphate (structural basis for the catalytic activity, the catalytic motif Asp271-metal1:metal2-water1-His427-His304-Asp274 requires precise substrate positioning, catalytic mechanism, metal-mediated substrate hydrolysis); Homo sapiens [Swingle 2004]
- [a protein]-serine/threonine phosphate + H2O = [a protein]-serine/threonine + phosphate (the enzyme also performs the reaction of EC 3.1.3.53, myosin-light-chain-phosphatase); Homo sapiens [Vijayan 2005]
- [a protein]-serine/threonine phosphate + H2O = [a protein]-serine/threonine + phosphate (the enzymes of Synechocystis sp. also perform the protein tyrosine phosphatase reaction, EC 3.1.3.48); Synechocystis sp. [Li 2005]

Natural substrates and products:
- PP1 contains a surface hydrophobic pocket on the catalytic subunit which is important in recognizing cellular regulators via their consensus RVxF motifs, regulation of the enzyme, overview; Homo sapiens [Gibbons 2005]
- PP2A does not modify the activity of no receptor potential A-protein; Homo sapiens [Wang 2008b]
- PP2A is a multifunctional enzyme, direct interaction with the adenovirus E4orf4 protein via the regulatory subunit initiation virus-induced growth arrest in yeast cells, signal transduction is mediated by Cdc55 interacting with both PP2A catalytic subunit in absence of the Tpd3 subunit and E4orf4, mechanism involving the Tpd3 yeast subunit, overview; Saccharomyces cerevisiae [Koren 2004]
- PP2A is involved in central sensitization, PP2A negatively regulates the phosphorylation of N-methyl-D-aspartate, NMDA, receptors in response to capsaicin induction in the spinal cord; Rattus norvegicus [Zhang 2005a]
- PP2A is involved in the maintenance of E-cadherin-mediated cell-cell adhesion through recruitment of IQGAP1, an effector of small GTPase Rac; Homo sapiens [Takahashi 2006]
- PP2A modulates Akt activity, role of PP2A holoenzyme and subunits in MAPK signaling pathways, overview; Rattus norvegicus [Van Kanegan 2005]
- PP2A regulates a wide variety of cellular signal transduction pathways, and performs positive regulation of Raf1-MEK1/2-ERK1/2 signaling at multiple steps of the pathway, overview; Homo sapiens [Adams 2005]
- PP2Ac associates with the integrin alphaIIbbeta3 complex in platelets, the alphaIIb membrane proximal region containing the KVGFFKR sequence can support the direct interaction of PP2Ac; Homo sapiens [Gushiken 2008]
- PP4 activates c-Jun N-terminal kinase JNK-1 and is required for JNK-1 stability in prostate cancer cells, PP4 is involved in the MAPK signaling pathway, overview; Homo sapiens [Inostroza 2005]
- PP4 is involved in TNFalpha signalling, PP4 down-regulates IRS-4 and mediates TNFalpha-induced IRS-4 degradation, overview; Homo sapiens [Mihindukulasuriya 2004]
- PP5 acts as an effector in Rac GTPase signalling via interaction of its N-terminal TPR domain with Rac-GTP, PP5 inhibition results in blockage of KCNH2 channel stimulation by thyroid hormone and by Rac in pituitary cells, overview; Rattus norvegicus [Gentile 2006]
- PP5 affects many signaling pathways regulating cell growth and cellular stress response; Homo sapiens [Swingle 2004]
- PP5 binds the A-subunit of the PP2A holoenzyme, which functions to tether the catalytic (PP2Ac) and substrate targeting B-subunits of PP2A; Homo sapiens [Golden 2008b]
- PP5 is a potentially important regulator of both hormone- and stress-induced signaling networks that enable a cell to respond appropriately to genomic stress; Homo sapiens [Golden 2008b]
- PP5 is involved in MAPK signal pathways, PP5 suppresses the hypoxia-induced ASK-1/MKK-4/JNK signaling via two mechanisms, 1. by association to ASK-1, 2. by suppressing the phosphorylation of MKK-4, JNK, and c-Jun, overview; Homo sapiens [Zhou 2004]
- Ppp5 is involved in signalling pathways that control cellular responses to stress, glucocorticoids, and DNA damage, molecular basis for N-terminal tetratricopeptide repeat domain TPR-mediated regulation of Ppp5; Homo sapiens [Yang 2005]
- calcineurin is a Ca2+/calmodulin-dependent protein phosphatase; Mus musculus [Luo 2008]
- ceramide-induced cell survival mechanism, overview; Rattus norvegicus [Plummer 2005]
- different mutants: mutations in genes involved in the ethylene signal transduction pathway and a mutation at the start of exon 2; Arabidopsis thaliana [Cheng 2009]
- in vivo expression and response pattern of PP2A gene to environmental stress; Oryza sativa [Yu 2005]
- physical and functional interaction of the phosphatase calcineurin with a group of modulators, the RCAN protein family, e.g. proteins Cabin1 and AKAP79, a valine-rich region within the RCAN carboxyl region is essential for binding to the docking site in calcineurin, overview. Competition by substrates and modulators for a common docking site appears to be an essential mechanism in the regulation of Ca2+-calcineurin signaling; Homo sapiens [Martinez-Martinez 2009]
- regulation and function of the stably associated calcium/calmodulin-dependent protein kinase IV/protein serine/threonine phosphatase 2A signaling complex, PP2A is negatively regulating the kinase, interaction requires the Ca2+/CaM-binding autoinhibitory domain of CaMKIV; Homo sapiens [Anderson 2004]
- regulation of cellular PP1 by phosphorylation of the CPI-17 family, C-kinase-activated PP1 inhibitors, overview; Homo sapiens [Eto 2009]
- the PP2A/Balpha trimeric enzyme interacts with a domain encompassing the microtubule-binding repeats and upstream proline-rich region of the longest adult tau 2N/4R-Tau isoform containing 2 N-terminal inserts (2N) and four microtubule-binding repeats. PP2A is reported to be the only phosphatase mediating dephosphorylation of the neuronal phosphorylated betaIII tubulin isoform, which inhibits MAP2-stimulated microtubule assembly; Homo sapiens [Hoffman 2017]
- the Pro33 isoform of integrin beta3 enhances outside-in signaling in platelets by regulating the activation of serine/threonine phosphatases; Homo sapiens [Vijayan 2005]
- the cystic fibrosis transmembrane conductance regulator, a cAMP-activated chloride channel at the apical surface of epithelia, is regulated by a direct interaction with the protein phosphatase 2A; Homo sapiens [Thelin 2005]
- the enzyme is cleaved by caspase-3, PP1 inhibitor Inh3 harbors a putative caspase-3 cleavage site, 46DTVD49, located between the two PP1 interaction sites, which consist of a RVXF motif and an adjacent inhibitory domain, both of which are required for inhibition of PP1; Homo sapiens [Huang 2008]
- the enzyme is critical in many calcium-dependent signaling transduction pathways; Homo sapiens [Liu 2005]
- the enzyme is involved in bacterial swarming activity and biofilm formation, PA3346 is the only of seven orphan response regulators inthe organism that is trans-phosphorylated by HptB; Pseudomonas aeruginosa [Hsu 2008]
- the enzyme is involved in regulation of diverse cellular processes and signaling pathways including circadian rhythm and apoptosis, overview; Lingulodinium polyedra [Gallego 2005]
- the enzyme is involved in regulation of diverse cellular processes and signaling pathways including circadian rhythm, moluating the circadian transcription factor FRQ, and apoptosis, overview; Neurospora crassa [Gallego 2005]
- the enzyme is involved in regulation of diverse cellular processes and signaling pathways including embryonic development, cell proliferation, cell death, and cancer, overview, PP5 is involved in stress response negatively regulating ASK-1 dependent apoptosis and promoting tumor growth; Mus musculus [Gallego 2005]

References:
[Miernyk 1987] Miernyk, J.A.; Randall, D.D. Some properties of pea mitochondrial phospho-pyruvate dehydrogenase-phosphatase (1987), Plant Physiol., 83, 311-315.
[Martin 1987] Martin, B.L.; Graves, D.J. The chemical mechanism of calcineurin: A model for phosphotyrosyl protein phosphatases (1987), Adv. Protein Phosphatases, 4, 95-125.
[Sun 1989] Sun, G.; Bailey, D.; Jones, M.W.; Markwell, J. Chloroplast thylakoid protein phosphatase is a membrane surface-associated activity (1989), Plant Physiol., 89, 238-243.
[Polya 1988] Polya, G.M.; Haritou, M. Purification and characterization of two wheat-embryo protein phosphatases (1988), Biochem. J., 251, 357-363.
[Lin 1980] Lin, P.P.C Phosphoprotein phosphatase of soybean hypocotyls. Purification, properties, and substrate specificities (1980), Plant Physiol., 66, 368-374.
[Brooks 1996] Brooks, S.P.J.; Storey, K.B. Purification and characterization of a protein phosphatase that dephosphorylates pyruvate kinase in an anoxia tolerant animal (1996), Biochem. Mol. Biol. Int., 38, 1223-1234.
[Ganguly 1999] Ganguly, S.; Singh, M. Purification and characterization of a protein phosphatase from winged bean (1999), Phytochemistry, 52, 239-246.
[Dobson 1999] Dobson, S.; May, T.; Berriman, M.; Del Vecchio, C.; Fairlamb, A.H.; Chakrabarti, D.; Barik, S. Characterization of protein Ser/Thr phosphatases of the malaria parasite, Plasmodium falciparum: inhibition of the parasitic calcineurin by cyclophilin-cyclosporin complex (1999), Mol. Biochem. Parasitol., 99, 167-181.
[Murphy 1999] Murphy, M.B.; Levi, S.K.; Egelhoff, T.T. Molecular characterization and immunolocalization of Dictyostelium discoideum protein phosphatase 2A (1999), FEBS Lett., 456, 7-12.
[Andreeva 2001a] Andreeva, A.V.; Solov'eva, O.V.; Kakuev, D.L.; Kutuzov, M.A. Purification of plant protein phosphatase PP7 and evidence for its redox regulation (2001), Arch. Biochem. Biophys., 396, 65-70.
[Andrioli 2003] Andrioli, L.P.; Zaini, P.A.; Viviani, W.; Da Silva, A.M. Dictyostelium discoideum protein phosphatase-1 catalytic subunit exhibits distinct biochemical properties (2003), Biochem. J., 373, 703-711.
[Dobson 2001] Dobson, S.; Bracchi, V.; Chakrabarti, D.; Barik, S. Characterization of a novel serine/threonine protein phosphatase (PfPPJ) from the malaria parasite, Plasmodium falciparum (2001), Mol. Biochem. Parasitol., 115, 29-39.
[Andreeva 2001b] Andreeva, A.V.; Kutuzov, M.A. Nuclear localization of the plant protein Ser/Thr phosphatase PP7 (2001), Mol. Cell. Biol. Res. Commun., 4, 345-352.
[de la Fuente van Bentem 2003] de la Fuente van Bentem, S.; Vossen, J.H.; Vermeer, J.E.; de Vroomen, M.J.; Gadella, T.W., Jr.; Haring, M.A.; Cornelissen, B.J. The subcellular localization of plant protein phosphatase 5 isoforms is determined by alternative splicing (2003), Plant Physiol., 133, 702-712.
[Plummer 2005] Plummer, G.; Perreault, K.R.; Holmes, C.F.; Posse De Chaves, E.I. Activation of serine/threonine protein phosphatase-1 is required for ceramide-induced survival of sympathetic neurons (2005), Biochem. J., 385, 685-693.
[Hall 2006] Hall, D.D.; Feekes, J.A.; Arachchige Don, A.S.; Shi, M.; Hamid, J.; Chen, L.; Strack, S.; Zamponi, G.W.; Horne, M.C.; Hell, J.W. Binding of protein phosphatase 2A to the L-type calcium channel Cav1.2 next to Ser1928, its main PKA site, is critical for Ser1928 dephosphorylation (2006), Biochemistry, 45, 3448-3459.
[Inostroza 2005] Inostroza, J.; Saenz, L.; Calaf, G.; Cabello, G.; Parra, E. Role of the phosphatase PP4 in the activation of JNK-1 in prostate carcinoma cell lines PC-3 and LNCaP resulting in increased AP-1 and EGR-1 activity (2005), Biol. Res., 38, 163-178.
[Zhang 2005a] Zhang, X.; Wu, J.; Lei, Y.; Fang, L.; Willis, W.D. Protein phosphatase modulates the phosphorylation of spinal cord NMDA receptors in rats following intradermal injection of capsaicin (2005), Brain Res. Mol. Brain Res., 138, 264-272.
[Gallego 2005] Gallego, M.; Virshup, D.M. Protein serine/threonine phosphatases: life, death, and sleeping (2005), Curr. Opin. Cell Biol., 17, 197-202.
[Yang 2005] Yang, J.; Roe, S.M.; Cliff, M.J.; Williams, M.A.; Ladbury, J.E.; Cohen, P.T.; Barford, D. Molecular basis for TPR domain-mediated regulation of protein phosphatase 5 (2005), EMBO J., 24, 1-10.
[Li 2005] Li, R.; Potters, M.B.; Shi, L.; Kennelly, P.J. The protein phosphatases of Synechocystis sp. strain PCC 6803: open reading frames sll1033 and sll1387 encode enzymes that exhibit both protein-serine and protein-tyrosine phosphatase activity in vitro (2005), J. Bacteriol., 187, 5877-5884.
[Anderson 2004] Anderson, K.A.; Noeldner, P.K.; Reece, K.; Wadzinski, B.E.; Means, A.R. Regulation and function of the calcium/calmodulin-dependent protein kinase IV/protein serine/threonine phosphatase 2A signaling complex (2004), J. Biol. Chem., 279, 31708-31716.
[Swingle 2004] Swingle, M.R.; Honkanen, R.E.; Ciszak, E.M. Structural basis for the catalytic activity of human serine/threonine protein phosphatase-5 (2004), J. Biol. Chem., 279, 33992-33999.
[Mihindukulasuriya 2004] Mihindukulasuriya, K.A.; Zhou, G.; Qin, J.; Tan, T.H. Protein phosphatase 4 interacts with and down-regulates insulin receptor substrate 4 following tumor necrosis factor-alpha stimulation (2004), J. Biol. Chem., 279, 46588-46594.
[Zhou 2004] Zhou, G.; Golden, T.; Aragon, I.V.; Honkanen, R.E. Ser/Thr protein phosphatase 5 inactivates hypoxia-induced activation of an apoptosis signal-regulating kinase 1/MKK-4/JNK signaling cascade (2004), J. Biol. Chem., 279, 46595-46605.
[Koren 2004] Koren, R.; Rainis, L.; Kleinberger, T. The scaffolding A/Tpd3 subunit and high phosphatase activity are dispensable for Cdc55 function in the Saccharomyces cerevisiae spindle checkpoint and in cytokinesis (2004), J. Biol. Chem., 279, 48598-48606.
[Gibbons 2005] Gibbons, J.A.; Weiser, D.C.; Shenolikar, S. Importance of a surface hydrophobic pocket on protein phosphatase-1 catalytic subunit in recognizing cellular regulators (2005), J. Biol. Chem., 280, 15903-15911.
[Vijayan 2005] Vijayan, K.V.; Liu, Y.; Sun, W.; Ito, M.; Bray, P.F. The Pro33 isoform of integrin beta3 enhances outside-in signaling in human platelets by regulating the activation of serine/threonine phosphatases (2005), J. Biol. Chem., 280, 21756-21762.
[Van Kanegan 2005] Van Kanegan, M.J.; Adams, D.G.; Wadzinski, B.E.; Strack, S. Distinct protein phosphatase 2A heterotrimers modulate growth factor signaling to extracellular signal-regulated kinases and Akt (2005), J. Biol. Chem., 280, 36029-36036.
[Thelin 2005] Thelin, W.R.; Kesimer, M.; Tarran, R.; Kreda, S.M.; Grubb, B.R.; Sheehan, J.K.; Stutts, M.J.; Milgram, S.L. The cystic fibrosis transmembrane conductance regulator is regulated by a direct interaction with the protein phosphatase 2A (2005), J. Biol. Chem., 280, 41512-41520.
[Adams 2005] Adams, D.G.; Coffee, R.L., Jr.; Zhang, H.; Pelech, S.; Strack, S.; Wadzinski, B.E. Positive regulation of Raf1-MEK1/2-ERK1/2 signaling by protein serine/threonine phosphatase 2A holoenzymes (2005), J. Biol. Chem., 280, 42644-42654.
[Takahashi 2006] Takahashi, K.; Nakajima, E.; Suzuki, K. Involvement of protein phosphatase 2A in the maintenance of E-cadherin-mediated cell-cell adhesion through recruitment of IQGAP1 (2006), J. Cell. Physiol., 206, 814-820.
[Lai 2005] Lai, S.M.; Le Moual, H. PrpZ, a Salmonella enterica serovar typhi serine/threonine protein phosphatase 2C with dual substrate specificity (2005), Microbiology, 151, 1159-1167.
[Jin 2004] Jin, F.; Ji, C.; Liu, L.; Dai, J.; Gu, S.; Sun, X.; Xie, Y.; Mao, Y. Molecular cloning and characterization of a novel human protein phosphatase 2C cDNA (PP2C epsilon) (2004), Mol. Biol. Rep., 31, 197-202.
[Liu 2005] Liu, L.; Zhang, J.; Yuan, J.; Dang, Y.; Yang, C.; Chen, X.; Xu, J.; Yu, L. Characterization of a human regulatory subunit of protein phosphatase 3 gene (PPP3RL) expressed specifically in testis (2005), Mol. Biol. Rep., 32, 41-45.
[Terrak 2004] Terrak, M.; Kerff, F.; Langsetmo, K.; Tao, T.; Dominguez, R. Structural basis of protein phosphatase 1 regulation (2004), Nature, 429, 780-784.
[Yu 2005] Yu, R.M.K.; Wong, M.M.; Jack, R.W.; Kong, R.Y. Structure, evolution and expression of a second subfamily of protein phosphatase 2A catalytic subunit genes in the rice plant (Oryza sativa L.) (2005), Planta, 222, 757-768.
[Gentile 2006] Gentile, S.; Darden, T.; Erxleben, C.; Romeo, C.; Russo, A.; Martin, N.; Rossie, S.; Armstrong, D.L. Rac GTPase signaling through the PP5 protein phosphatase (2006), Proc. Natl. Acad. Sci. USA, 103, 5202-5206.
[Pullen 2004] Pullen, K.E.; Ng, H.L.; Sung, P.Y.; Good, M.C.; Smith, S.M.; Alber, T. An alternate conformation and a third metal in PstP/Ppp, the M. tuberculosis PP2C-Family Ser/Thr protein phosphatase (2004), Structure, 12, 1947-1954.
[Dai 2006] Dai, J.; Zhang, J.; Sun, Y.; Wu, Q.; Sun, L.; Ji, C.; Gu, S.; Feng, C.; Xie, Y.; Mao, Y. Characterization of a novel human protein phosphatase 2C family member, PP2Ckappa (2006), Int. J. Mol. Med., 17, 1117-1123.
[Rogers 2006] Rogers, J.P.; Beuscher, A.E.; Flajolet, M.; McAvoy, T.; Nairn, A.C.; Olson, A.J.; Greengard, P. Discovery of protein phosphatase 2C inhibitors by virtual screening (2006), J. Med. Chem., 49, 1658-1667.
[Rivera 2007] Rivera, J.; Abrams, C.; Hernaez, B.; Alcazar, A.; Escribano, J.M.; Dixon, L.; Alonso, C. The MyD116 African swine fever virus homologue interacts with the catalytic subunit of protein phosphatase 1 and activates its phosphatase activity (2007), J. Virol., 81, 2923-2929.
[Choi 2008] Choi, Y.E.; Shim, W.B. Functional characterization of Fusarium verticillioides CPP1, a gene encoding a putative protein phosphatase 2A catalytic subunit (2008), Microbiology, 154, 326-336.
[Golden 2008b] Golden, T.; Swingle, M.; Honkanen, R.E. The role of serine/threonine protein phosphatase type 5 (PP5) in the regulation of stress-induced signaling networks and cancer (2008), Cancer Metastasis Rev., 27, 169-178.
[Pulido 2008] Pulido, R.; Hooft van Huijsduijnen, R. Protein tyrosine phosphatases: dual-specificity phosphatases in health and disease (2008), FEBS J., 275, 848-866.
[Fan 2009] Fan, J.; Wu, M.; Jiang, L.; Shen, S.H. A serine/threonine protein phosphatase-like protein, CaPTC8, from Candida albicans defines a new PPM subfamily (2009), Gene, 430, 64-76.
[Gushiken 2008] Gushiken, F.C.; Patel, V.; Liu, Y.; Pradhan, S.; Bergeron, A.L.; Peng, Y.; Vijayan, K.V. Protein phosphatase 2A negatively regulates integrin alpha(IIb)beta(3) signaling (2008), J. Biol. Chem., 283, 12862-12869.
[Hsu 2008] Hsu, J.L.; Chen, H.C.; Peng, H.L.; Chang, H.Y. Characterization of the histidine-containing phosphotransfer protein B-mediated multistep phosphorelay system in Pseudomonas aeruginosa PAO1 (2008), J. Biol. Chem., 283, 9933-9944.
[Kelker 2009] Kelker, M.S.; Page, R.; Peti, W. Crystal structures of protein phosphatase-1 bound to nodularin-R and tautomycin: a novel scaffold for structure-based drug design of serine/threonine phosphatase inhibitors (2009), J. Mol. Biol., 385, 11-21.
[Wang 2008b] Wang, N.; Leung, H.T.; Pak, W.L.; Carl, Y.T.; Wadzinski, B.E.; Shieh, B.H. Role of protein phosphatase 2A in regulating the visual signaling in Drosophila (2008), J. Neurosci., 28, 1444-1451.
[Li 2008] Li, Y.; Wei, H.; Hsieh, T.C.; Pallas, D.C. Cdc55p-mediated E4orf4 growth inhibition in Saccharomyces cerevisiae is mediated only in part via the catalytic subunit of protein phosphatase 2A (2008), J. Virol., 82, 3612-3623.
[Huang 2008] Huang, H.S.; Lee, E.Y. Protein phosphatase-1 inhibitor-3 is an in vivo target of caspase-3 and participates in the apoptotic response (2008), J. Biol. Chem., 283, 18135-18146.
[Cheng 2009] Cheng, W.H.; Chiang, M.H.; Hwang, S.G.; Lin, P.C. Antagonism between abscisic acid and ethylene in Arabidopsis acts in parallel with the reciprocal regulation of their metabolism and signaling pathways (2009), Plant Mol. Biol., 71, 61-80.
[Luo 2008] Luo, J.; Ma, J.; Yu, D.Y.; Bu, F.; Zhang, W.; Tu, L.H.; Wei, Q. Infusion of FK506, a specific inhibitor of calcineurin, induces potent tau hyperphosphorylation in mouse brain (2008), Brain Res. Bull., 76, 464-468.
[Deng 2009b] Deng, J.; Lv, X.T.; Wu, Q.; Huang, X.N. Ginsenoside Rg(1) inhibits rat left ventricular hypertrophy induced by abdominal aorta coarctation: involvement of calcineurin and mitogen-activated protein kinase signalings (2009), Eur. J. Pharmacol., 608, 42-47.
[Eto 2009] Eto, M. Regulation of cellular protein phosphatase-1 (PP1) by phosphorylation of the CPI-17 family, C-kinase-activated PP1 inhibitors (2009), J. Biol. Chem., 284, 35273-35277.
[Zuo 2010] Zuo, Y.; Selvakumar, P.; Sharma, R.K. Molecular cloning and biochemical characterization of bovine retina calcineurin (2010), Mol. Cell. Biochem., 333, 73-82.
[Lee 2009] Lee, S.U.; Song, H.O.; Lee, W.; Singaravelu, G.; Yu, J.R.; Park, W.Y. Identification and characterization of a putative basic helix-loop-helix (bHLH) transcription factor interacting with calcineurin in C. elegans (2009), Mol. Cells, 28, 455-461.
[Martinez-Martinez 2009] Martinez-Martinez, S.; Genesca, L.; Rodriguez, A.; Raya, A.; Salichs, E.; Were, F.; Lopez-Maderuelo, M.D.; Redondo, J.M.; de la Luna, S. The RCAN carboxyl end mediates calcineurin docking-dependent inhibition via a site that dictates binding to substrates and regulators (2009), Proc. Natl. Acad. Sci. USA, 106, 6117-6122.
[Leng 1995] Leng, J.; Cameron, A.J.; Buckel, S.; Kennelly, P.J. Isolation and cloning of a protein-serine/threonine phosphatase from an archaeon (1995), J. Bacteriol., 177, 6510-6517.
[Reimann 2013] Reimann, J.; Esser, D.; Orell, A.; Amman, F.; Pham, T.K.; Noirel, J.; Lindas A.C.; Bernander, R.; Wright, P.C.; Siebers, B.; Albers, S.V. Archaeal signal transduction: impact of protein phosphatase deletions on cell size, motility, and energy metabolism in Sulfolobus acidocaldarius (2013), Mol. Cell. Proteomics, 12, 3908-3923.
[Mai 1998] Mai, B.; Frey, G.; Swanson, R.V.; Mathur, E.J.; Stetter, K.O. Molecular cloning and functional expression of a protein-serine/threonine phosphatase from the hyperthermophilic archaeon Pyrodictium abyssi TAG11 (1998), J. Bacteriol., 180, 4030-4035.
[Rubiolo 2012] Rubiolo, J.A.; Lopez-Alonso, H.; Alfonso, A.; Vega, F.V.; Vieytes, M.R.; Botana, L.M. Characterization and activity determination of the human protein phosphatase 2A catalytic subunit alpha expressed in insect larvae (2012), Appl. Biochem. Biotechnol., 167, 918-928.
[Ma 2014] Ma, G.X.; Zhou, R.Q.; Hu, S.J.; Huang, H.C.; Zhu, T.; Xia, Q.Y. Molecular characterization and functional analysis of serine/threonine protein phosphatase of Toxocara canis (2014), Exp. Parasitol., 141, 55-61.
[Zhang 2013] Zhang, M.; Yogesha, S.D.; Mayfield, J.E.; Gill, G.N.; Zhang, Y. Viewing serine/threonine protein phosphatases through the eyes of drug designers (2013), FEBS J., 280, 4739-4760.
[Peti 2013] Peti, W.; Nairn, A.C.; Page, R. Structural basis for protein phosphatase 1 regulation and specificity (2013), FEBS J., 280, 596-611.
[Norris-Mullins 2014] Norris-Mullins, B.; Vacchina, P.; Morales, M.A. Catalytic activity of a novel serine/threonine protein phosphatase PP5 from Leishmania major (2014), Parasite, 21, 25.
[Gregorio 2014] Gregorio, L.K.; Esteves, S.L.; Fardilha, M. Protein phosphatase 1 catalytic isoforms: specificity toward interacting proteins (2014), Transl. Res., 164, 366-391.
[Wilkins 2014] Wilkins, J.; McConnell, C.; Tipton, P.; Hannink, M. A conserved motif mediates both multimer formation and allosteric activation of phosphoglycerate mutase 5 (2014), J. Biol. Chem., 289, 25137-25148 .
[Hengge 2015] Hengge, A.C. Kinetic isotope effects in the characterization of catalysis by protein tyrosine phosphatases (2015), Biochim. Biophys. Acta, 1854, 1768-1775 .
[Peti 2015] Peti, W.; Page, R. Strategies to make protein serine/threonine (PP1, calcineurin) and tyrosine phosphatases (PTP1B) druggable Achieving specificity by targeting substrate and regulatory protein interaction sites (2015), Bioorg. Med. Chem., 23, 2781-2785 .
[Hollin 2016] Hollin, T.; De Witte, C.; Lenne, A.; Pierrot, C.; Khalife, J. Analysis of the interactome of the Ser/Thr protein phosphatase type 1 in Plasmodium falciparum (2016), BMC Genomics, 17, 246 .
[Ulrych 2016] Ulrych, A.; Holeckova, N.; Goldova, J.; Doubravova, L.; Benada, O.; Kofronova, O.; Halada, P.; Branny, P. Characterization of pneumococcal Ser/Thr protein phosphatase phpP mutant and identification of a novel PhpP substrate, putative RNA binding protein Jag (2016), BMC Microbiol., 16, 247 .
[Zhi 2015] Zhi, X.; Zhang, H.; He, C.; Wei, Y.; Bian, L.; Li, G. Serine/threonine protein phosphatase-5 accelerates cell growth and migration in human glioma (2015), Cell. Mol. Neurobiol., 35, 669-677 .
[Zhao 2018] Zhao, L.; Lu, Z.; He, X.; Mughal, M.; Fang, R.; Zhou, Y.; Zhao, J.; Gasser, R.; Grevelding, C.; Ye, Q.; Hu, M. Serine/threonine protein phosphatase 1 (PP1) controls growth and reproduction in Schistosoma japonicum (2018), FASEB J., 32, 6626-6642 .
[Li 2018] Li, H.; Yang, D.; Ning, S.; Xu, Y.; Yang, F.; Yin, R.; Feng, T.; Han, S.; Guo, L.; Zhang, P.; Qu, W.; Guo, R.; Song, C.; Xiao, P.; Zhou, C.; Xu, Z.; Sun, J.P.; Yu, X. Switching of the substrate specificity of protein tyrosine phosphatase N12 by cyclin-dependent kinase 2 phosphorylation orchestrating 2 oncogenic pathways (2018), FASEB J., 32, 73-82 .
[Chawla 2017] Chawla, S.; Kundu, D.; Randhawa, A.; Mondal, A.K. The serine/threonine phosphatase DhSIT4 modulates cell cycle, salt tolerance and cell wall integrity in halo tolerant yeast Debaryomyces hansenii (2017), Gene, 606, 1-9 .
[Janczarek 2018] Janczarek, M.; Vinardell, J.M.; Lipa, P.; Karas, M. Hanks-type Serine/threonine protein kinases and phosphatases in bacteria roles in signaling and adaptation to various environments (2018), Int. J. Mol. Sci., 19, 2872-2901 .
[Rajagopalan 2018] Rajagopalan, K.; Dworkin, J. Identification and biochemical characterization of a novel protein phosphatase 2C-like Ser/Thr phosphatase in Escherichia coli (2018), J. Bacteriol., 200, e00225-18 .
[Chen 2016a] Chen, Z.; Dempsey, D.R.; Thomas, S.N.; Hayward, D.; Bolduc, D.M.; Cole, P.A. Molecular features of phosphatase and tensin homolog (PTEN) regulation by C-terminal phosphorylation (2016), J. Biol. Chem., 291, 14160-14169 .
[Sharma 2016] Sharma, A.K.; Arora, D.; Singh, L.K.; Gangwal, A.; Sajid, A.; Molle, V.; Singh, Y.; Nandicoori, V.K. Serine/threonine protein phosphatase PstP of Mycobacterium tuberculosis is necessary for accurate cell division and survival of pathogen (2016), J. Biol. Chem., 291, 24215-24230 .
[Menegatti 2015] Menegatti, A.C.O.; Vernal, J.; Terenzi, H. The unique serine/threonine phosphatase from the minimal bacterium Mycoplasma synoviae biochemical characterization and metal dependence (2015), J. Biol. Inorg. Chem., 20, 61-75 .
[Heijman 2017] Heijman, J.; Ghezelbash, S.; Wehrens, X.H.T.; Dobrev, D. Serine/threonine phosphatases in atrial fibrillation (2017), J. Mol. Cell. Cardiol., 103, 110-120 .
[Chen 2016b] Chen, E.; Choy, M.S.; Petrenyi, K.; Konya, Z.; Erdoedi, F.; Dombradi, V.; Peti, W.; Page, R. Molecular insights into the fungus-specific serine/threonine protein phosphatase Z1 in Candida albicans (2016), mBio, 7, e00872-16 .
[Hoffman 2017] Hoffman, A.; Taleski, G.; Sontag, E. The protein serine/threonine phosphatases PP2A, PP1 and calcineurin A triple threat in the regulation of the neuronal cytoskeleton (2017), Mol. Cell. Neurosci., 84, 119-131 .
[Kant 2015] Kant, S.; Agarwal, S.; Pancholi, P.; Pancholi, V. The Streptococcus pyogenes orphan protein tyrosine phosphatase, SP-PTP, possesses dual specificity and essential virulence regulatory functions (2015), Mol. Microbiol., 97, 515-540 .
[Yun 2018] Yun, H.Y.; Lee, J.; Kim, H.; Ryu, H.; Shin, H.C.; Oh, B.H.; Ku, B.; Kim, S.J. Structural study reveals the temperature-dependent conformational flexibility of Tk-PTP, a protein tyrosine phosphatase from Thermococcus kodakaraensis KOD1 (2018), PLoS ONE, 13, e0197635 .
[Kramer 2017] Kramer, S. The ApaH-like phosphatase TbALPH1 is the major mRNA decapping enzyme of trypanosomes (2017), PLoS Pathog., 13, e1006456 .
[Shamma 2022] Shamma, F.; Rego, E.H.; Boutte, C.C. Mycobacterial serine/threonine phosphatase PstP is phosphoregulated and localized to mediate control of cell wall metabolism (2022), Mol. Microbiol., 118, 47-60.